Prolongation of Action Potential Duration leads to Increased the early premature depolarizations during repolarization
Key event relationship 3411, AOP-Wiki
Upstream event: Prolongation of Action Potential Duration
Downstream event: Increased the early premature depolarizations during repolarization

Part of:
- Cardiac ion channels blockade  leading to  increased incidence of cardiovascular morbidity and mortality (AOP 519)